Organism: Homo sapiens

Regulation collected from pathway and interaction resources:
CEBPB (CCAAT/enhancer-binding protein beta) induces transcription of [this gene product] [TransmiR; PMID 22354042, 24080728, 27626488]
MRTFA (Myocardin-related transcription factor A) induces transcription of [this gene product] [TransmiR; PMID 19720868, 21673106]
MYOCD (Myocardin) induces transcription of [this gene product] [TransmiR; PMID 19720868, 21673106]
RREB1 (Ras-responsive element-binding protein 1) inhibits (majority of sources) or activates [this gene product] [ExTRI, TransmiR; PMID 21159816, 22751122]
SMAD3 (SMAD family member 3) induces transcription of [this gene product] [TransmiR; PMID 21712382, 26311719]
DDX6 (Probable ATP-dependent RNA helicase DDX6) represses transcription of [this gene product] [TransmiR; PMID 23932921]
ESR1 (Estrogen receptor) induces transcription of [this gene product] [TransmiR; PMID 26311719]
EZH2 (Histone-lysine N-methyltransferase EZH2) represses transcription of [this gene product] [TransmiR; PMID 26484567]
HIF1A (Hypoxia-inducible factor 1-alpha) induces transcription of [this gene product] [TransmiR; PMID 26311719]
IFNB1 (Interferon beta) induces transcription of [this gene product] [TransmiR; PMID 20382746]
IFNG (Interferon gamma) induces transcription of [this gene product] [TransmiR; PMID 20382746]
JAG1 (Protein jagged-1) induces transcription of [this gene product] [TransmiR; PMID 21685392]
KLF2 (Krueppel-like factor 2) induces transcription of [this gene product] [TransmiR; PMID 22327366]
KLF4 (Krueppel-like factor 4) represses transcription of [this gene product] [TransmiR; PMID 21673106]
LIN28A (Protein lin-28 homolog A) represses transcription of [this gene product] [TransmiR; PMID 19703396]
MYB (Transcriptional activator Myb) induces transcription of [this gene product] [TransmiR; PMID 25616133]
NKX2-5 (Homeobox protein Nkx-2.5) induces transcription of [this gene product] [TransmiR; PMID 21505201]
NR1H2 (Oxysterols receptor LXR-beta) induces transcription of [this gene product] [TransmiR; PMID 26311719]
RARA (Retinoic acid receptor alpha) induces transcription of [this gene product] [TransmiR; PMID 26311719]
RXRA (Retinoic acid receptor RXR-alpha) induces transcription of [this gene product] [TransmiR; PMID 26311719]
SMAD4 (SMAD family member 4) induces transcription of [this gene product] [TransmiR; PMID 21712382]
SRC (Proto-oncogene tyrosine-protein kinase Src) regulates transcription of [this gene product] [TransmiR; PMID 20351064]
SRF (Serum response factor) induces transcription of [this gene product] [TransmiR; PMID 19720868]
STAT3 (Signal transducer and activator of transcription 3) induces transcription of [this gene product] [TransmiR; PMID 27767041]
TGFB1 (Transforming growth factor beta-1 proprotein) induces transcription of [this gene product] [TransmiR; PMID 21673106]
TP53 (Cellular tumor antigen p53) regulates transcription of [this gene product] [TransmiR; PMID 20351064]
TP73 (Tumor protein p73) represses transcription of [this gene product] [TransmiR; PMID 22093444]

Target: hsa-miR-143
Identifier: MIMAT0000435